Organism: Arabidopsis thaliana

Ligands in cell-cell communication lists:
- SEC10: listed by PlantPhoneDB; from STRING
- TPS1 (Alpha,alpha-trehalose-phosphate synthase [UDP-forming] 1): listed by PlantPhoneDB; from interactome2.0

Receptor: ARA6